# phenylethanolamine N-methyltransferase
EC 2.1.1.28
Class: Transferases > Transferring one-carbon groups > Methyltransferases
Systematic name: S-adenosyl-L-methionine:phenylethanolamine N-methyltransferase
Also called: noradrenaline N-methyltransferase; noradrenalin N-methyltransferase; norepinephrine methyltransferase; norepinephrine N-methyltransferase; phenethanolamine methyltransferase; phenethanolamine N-methyltransferase

## Reaction
  S-adenosyl-L-methionine + phenylethanolamine = S-adenosyl-L-homocysteine + N-methylphenylethanolamine

## Reactions in KEGG
  S-Adenosyl-L-methionine + L-Noradrenaline <=> S-Adenosyl-L-homocysteine + L-Adrenaline (R02533)
  S-Adenosyl-L-methionine + Phenylethanolamine <=> S-Adenosyl-L-homocysteine + N-Methylphenylethanolamine (R04033)

## Substrates
  S-adenosyl-L-methionine; phenylethanolamine

## Products
  S-adenosyl-L-homocysteine; N-methylphenylethanolamine

## Pathways
  Tyrosine metabolism (map00350)
  Metabolic pathways (map01100)

## Comment
  Acts on various phenylethanolamines; converts noradrenaline into adrenaline.

## Orthologs
  phenylethanolamine N-methyltransferase (PNMT, K00553): human PNMT

## History
  EC 2.1.1.28 created 1972

## References
  AXELROD J. Purification and properties of phenylethanolamine-N-methyl transferase. J Biol Chem 237:1657-60 (1962) PMID:13863458
  Connett RJ and Kirshner N. Purification and properties of bovine phenylethanolamine N-methyltransferase. J Biol Chem 245:329-34 (1970) PMID:5412063
